4-(5-benzo(1,3)dioxol-5-yl-4-pyridin-2-yl-1H-imidazol-2-yl)benzamide (part 83 of 119)
Homo sapiens, Comparative Toxicogenomics Database, MeSH C459179

- [NOG protein co-treated with Panobinostat co-treated with dorsomorphin co-treated with 4-(5-benzo(1,3)dioxol-5-yl-4-pyridin-2-yl-1H-imidazol-2-yl)benzamide] results in decreased expression of ZMYM2 mRNA (PMID 27188386)
- [NOG protein co-treated with Panobinostat co-treated with dorsomorphin co-treated with 4-(5-benzo(1,3)dioxol-5-yl-4-pyridin-2-yl-1H-imidazol-2-yl)benzamide] results in decreased expression of ZNF287 mRNA (PMID 27188386)
- [NOG protein co-treated with Panobinostat co-treated with dorsomorphin co-treated with 4-(5-benzo(1,3)dioxol-5-yl-4-pyridin-2-yl-1H-imidazol-2-yl)benzamide] results in decreased expression of ZNF385B mRNA (PMID 27188386)
- [NOG protein co-treated with Panobinostat co-treated with dorsomorphin co-treated with 4-(5-benzo(1,3)dioxol-5-yl-4-pyridin-2-yl-1H-imidazol-2-yl)benzamide] results in decreased expression of ZNF385D mRNA (PMID 27188386)
- [NOG protein co-treated with Panobinostat co-treated with dorsomorphin co-treated with 4-(5-benzo(1,3)dioxol-5-yl-4-pyridin-2-yl-1H-imidazol-2-yl)benzamide] results in decreased expression of ZNF436-AS1 mRNA (PMID 27188386)
- [NOG protein co-treated with Panobinostat co-treated with dorsomorphin co-treated with 4-(5-benzo(1,3)dioxol-5-yl-4-pyridin-2-yl-1H-imidazol-2-yl)benzamide] results in decreased expression of ZNF436 mRNA (PMID 27188386)
- [NOG protein co-treated with Panobinostat co-treated with dorsomorphin co-treated with 4-(5-benzo(1,3)dioxol-5-yl-4-pyridin-2-yl-1H-imidazol-2-yl)benzamide] results in decreased expression of ZNF483 mRNA (PMID 27188386)
- [NOG protein co-treated with Panobinostat co-treated with dorsomorphin co-treated with 4-(5-benzo(1,3)dioxol-5-yl-4-pyridin-2-yl-1H-imidazol-2-yl)benzamide] results in decreased expression of ZNF503-AS2 mRNA (PMID 27188386)
- [NOG protein co-treated with Panobinostat co-treated with dorsomorphin co-treated with 4-(5-benzo(1,3)dioxol-5-yl-4-pyridin-2-yl-1H-imidazol-2-yl)benzamide] results in decreased expression of ZNF503 mRNA (PMID 27188386)
- [NOG protein co-treated with Panobinostat co-treated with dorsomorphin co-treated with 4-(5-benzo(1,3)dioxol-5-yl-4-pyridin-2-yl-1H-imidazol-2-yl)benzamide] results in decreased expression of ZNF519 mRNA (PMID 27188386)
- [NOG protein co-treated with Panobinostat co-treated with dorsomorphin co-treated with 4-(5-benzo(1,3)dioxol-5-yl-4-pyridin-2-yl-1H-imidazol-2-yl)benzamide] results in decreased expression of ZNF521 mRNA (PMID 27188386)
- [NOG protein co-treated with Panobinostat co-treated with dorsomorphin co-treated with 4-(5-benzo(1,3)dioxol-5-yl-4-pyridin-2-yl-1H-imidazol-2-yl)benzamide] results in decreased expression of ZNF785 mRNA (PMID 27188386)
- [NOG protein co-treated with Panobinostat co-treated with dorsomorphin co-treated with 4-(5-benzo(1,3)dioxol-5-yl-4-pyridin-2-yl-1H-imidazol-2-yl)benzamide] results in decreased expression of ZNF93 mRNA (PMID 27188386)
- [NOG protein co-treated with Panobinostat co-treated with dorsomorphin co-treated with 4-(5-benzo(1,3)dioxol-5-yl-4-pyridin-2-yl-1H-imidazol-2-yl)benzamide] results in decreased expression of ZRANB3 mRNA (PMID 27188386)
- [NOG protein co-treated with Panobinostat co-treated with dorsomorphin co-treated with 4-(5-benzo(1,3)dioxol-5-yl-4-pyridin-2-yl-1H-imidazol-2-yl)benzamide] results in decreased expression of ZSCAN16-AS1 mRNA (PMID 27188386)
- [NOG protein co-treated with Panobinostat co-treated with dorsomorphin co-treated with 4-(5-benzo(1,3)dioxol-5-yl-4-pyridin-2-yl-1H-imidazol-2-yl)benzamide] results in increased expression of NOG mRNA (PMID 27188386, 27188386)
- [NOG protein co-treated with Panobinostat co-treated with dorsomorphin co-treated with 4-(5-benzo(1,3)dioxol-5-yl-4-pyridin-2-yl-1H-imidazol-2-yl)benzamide] results in increased expression of NPFFR2 mRNA (PMID 27188386)
- [NOG protein co-treated with Panobinostat co-treated with dorsomorphin co-treated with 4-(5-benzo(1,3)dioxol-5-yl-4-pyridin-2-yl-1H-imidazol-2-yl)benzamide] results in increased expression of NPNT mRNA (PMID 27188386)
- [NOG protein co-treated with Panobinostat co-treated with dorsomorphin co-treated with 4-(5-benzo(1,3)dioxol-5-yl-4-pyridin-2-yl-1H-imidazol-2-yl)benzamide] results in increased expression of NPR3 mRNA (PMID 27188386)
- [NOG protein co-treated with Panobinostat co-treated with dorsomorphin co-treated with 4-(5-benzo(1,3)dioxol-5-yl-4-pyridin-2-yl-1H-imidazol-2-yl)benzamide] results in increased expression of NPY mRNA (PMID 27188386)
- [NOG protein co-treated with Panobinostat co-treated with dorsomorphin co-treated with 4-(5-benzo(1,3)dioxol-5-yl-4-pyridin-2-yl-1H-imidazol-2-yl)benzamide] results in increased expression of NQO1 mRNA (PMID 27188386)
- [NOG protein co-treated with Panobinostat co-treated with dorsomorphin co-treated with 4-(5-benzo(1,3)dioxol-5-yl-4-pyridin-2-yl-1H-imidazol-2-yl)benzamide] results in increased expression of NQO2 mRNA (PMID 27188386)
- [NOG protein co-treated with Panobinostat co-treated with dorsomorphin co-treated with 4-(5-benzo(1,3)dioxol-5-yl-4-pyridin-2-yl-1H-imidazol-2-yl)benzamide] results in increased expression of NR2F1 mRNA (PMID 27188386)
- [NOG protein co-treated with Panobinostat co-treated with dorsomorphin co-treated with 4-(5-benzo(1,3)dioxol-5-yl-4-pyridin-2-yl-1H-imidazol-2-yl)benzamide] results in increased expression of NRIP1 mRNA (PMID 27188386)
- [NOG protein co-treated with Panobinostat co-treated with dorsomorphin co-treated with 4-(5-benzo(1,3)dioxol-5-yl-4-pyridin-2-yl-1H-imidazol-2-yl)benzamide] results in increased expression of NRK mRNA (PMID 27188386)
- [NOG protein co-treated with Panobinostat co-treated with dorsomorphin co-treated with 4-(5-benzo(1,3)dioxol-5-yl-4-pyridin-2-yl-1H-imidazol-2-yl)benzamide] results in increased expression of NRP1 mRNA (PMID 27188386)
- [NOG protein co-treated with Panobinostat co-treated with dorsomorphin co-treated with 4-(5-benzo(1,3)dioxol-5-yl-4-pyridin-2-yl-1H-imidazol-2-yl)benzamide] results in increased expression of NRP2 mRNA (PMID 27188386)
- [NOG protein co-treated with Panobinostat co-treated with dorsomorphin co-treated with 4-(5-benzo(1,3)dioxol-5-yl-4-pyridin-2-yl-1H-imidazol-2-yl)benzamide] results in increased expression of NUDT4 mRNA (PMID 27188386)
- [NOG protein co-treated with Panobinostat co-treated with dorsomorphin co-treated with 4-(5-benzo(1,3)dioxol-5-yl-4-pyridin-2-yl-1H-imidazol-2-yl)benzamide] results in increased expression of NWD2 mRNA (PMID 27188386)
- [NOG protein co-treated with Panobinostat co-treated with dorsomorphin co-treated with 4-(5-benzo(1,3)dioxol-5-yl-4-pyridin-2-yl-1H-imidazol-2-yl)benzamide] results in increased expression of OAT mRNA (PMID 27188386)
- [NOG protein co-treated with Panobinostat co-treated with dorsomorphin co-treated with 4-(5-benzo(1,3)dioxol-5-yl-4-pyridin-2-yl-1H-imidazol-2-yl)benzamide] results in increased expression of OLFM3 mRNA (PMID 27188386)
- [NOG protein co-treated with Panobinostat co-treated with dorsomorphin co-treated with 4-(5-benzo(1,3)dioxol-5-yl-4-pyridin-2-yl-1H-imidazol-2-yl)benzamide] results in increased expression of OLFML3 mRNA (PMID 27188386)
- [NOG protein co-treated with Panobinostat co-treated with dorsomorphin co-treated with 4-(5-benzo(1,3)dioxol-5-yl-4-pyridin-2-yl-1H-imidazol-2-yl)benzamide] results in increased expression of OLIG3 mRNA (PMID 27188386)
- [NOG protein co-treated with Panobinostat co-treated with dorsomorphin co-treated with 4-(5-benzo(1,3)dioxol-5-yl-4-pyridin-2-yl-1H-imidazol-2-yl)benzamide] results in increased expression of OPCML mRNA (PMID 27188386)
- [NOG protein co-treated with Panobinostat co-treated with dorsomorphin co-treated with 4-(5-benzo(1,3)dioxol-5-yl-4-pyridin-2-yl-1H-imidazol-2-yl)benzamide] results in increased expression of OSBPL10 mRNA (PMID 27188386)
- [NOG protein co-treated with Panobinostat co-treated with dorsomorphin co-treated with 4-(5-benzo(1,3)dioxol-5-yl-4-pyridin-2-yl-1H-imidazol-2-yl)benzamide] results in increased expression of OVOL1 mRNA (PMID 27188386)
- [NOG protein co-treated with Panobinostat co-treated with dorsomorphin co-treated with 4-(5-benzo(1,3)dioxol-5-yl-4-pyridin-2-yl-1H-imidazol-2-yl)benzamide] results in increased expression of OVOL2 mRNA (PMID 27188386)
- [NOG protein co-treated with Panobinostat co-treated with dorsomorphin co-treated with 4-(5-benzo(1,3)dioxol-5-yl-4-pyridin-2-yl-1H-imidazol-2-yl)benzamide] results in increased expression of PABPC4L mRNA (PMID 27188386)
- [NOG protein co-treated with Panobinostat co-treated with dorsomorphin co-treated with 4-(5-benzo(1,3)dioxol-5-yl-4-pyridin-2-yl-1H-imidazol-2-yl)benzamide] results in increased expression of PATJ mRNA (PMID 27188386)
- [NOG protein co-treated with Panobinostat co-treated with dorsomorphin co-treated with 4-(5-benzo(1,3)dioxol-5-yl-4-pyridin-2-yl-1H-imidazol-2-yl)benzamide] results in increased expression of PAX2 mRNA (PMID 27188386)
- [NOG protein co-treated with Panobinostat co-treated with dorsomorphin co-treated with 4-(5-benzo(1,3)dioxol-5-yl-4-pyridin-2-yl-1H-imidazol-2-yl)benzamide] results in increased expression of PAX3 mRNA (PMID 27188386)
- [NOG protein co-treated with Panobinostat co-treated with dorsomorphin co-treated with 4-(5-benzo(1,3)dioxol-5-yl-4-pyridin-2-yl-1H-imidazol-2-yl)benzamide] results in increased expression of PAX7 mRNA (PMID 27188386)
- [NOG protein co-treated with Panobinostat co-treated with dorsomorphin co-treated with 4-(5-benzo(1,3)dioxol-5-yl-4-pyridin-2-yl-1H-imidazol-2-yl)benzamide] results in increased expression of PCDH10 mRNA (PMID 27188386)
- [NOG protein co-treated with Panobinostat co-treated with dorsomorphin co-treated with 4-(5-benzo(1,3)dioxol-5-yl-4-pyridin-2-yl-1H-imidazol-2-yl)benzamide] results in increased expression of PCDH20 mRNA (PMID 27188386)
- [NOG protein co-treated with Panobinostat co-treated with dorsomorphin co-treated with 4-(5-benzo(1,3)dioxol-5-yl-4-pyridin-2-yl-1H-imidazol-2-yl)benzamide] results in increased expression of PCDH7 mRNA (PMID 27188386)
- [NOG protein co-treated with Panobinostat co-treated with dorsomorphin co-treated with 4-(5-benzo(1,3)dioxol-5-yl-4-pyridin-2-yl-1H-imidazol-2-yl)benzamide] results in increased expression of PCDH8 mRNA (PMID 27188386)
- [NOG protein co-treated with Panobinostat co-treated with dorsomorphin co-treated with 4-(5-benzo(1,3)dioxol-5-yl-4-pyridin-2-yl-1H-imidazol-2-yl)benzamide] results in increased expression of PCK1 mRNA (PMID 27188386)
- [NOG protein co-treated with Panobinostat co-treated with dorsomorphin co-treated with 4-(5-benzo(1,3)dioxol-5-yl-4-pyridin-2-yl-1H-imidazol-2-yl)benzamide] results in increased expression of PCOLCE2 mRNA (PMID 27188386)
- [NOG protein co-treated with Panobinostat co-treated with dorsomorphin co-treated with 4-(5-benzo(1,3)dioxol-5-yl-4-pyridin-2-yl-1H-imidazol-2-yl)benzamide] results in increased expression of PCOLCE mRNA (PMID 27188386)
- [NOG protein co-treated with Panobinostat co-treated with dorsomorphin co-treated with 4-(5-benzo(1,3)dioxol-5-yl-4-pyridin-2-yl-1H-imidazol-2-yl)benzamide] results in increased expression of PCP4L1 mRNA (PMID 27188386)
- [NOG protein co-treated with Panobinostat co-treated with dorsomorphin co-treated with 4-(5-benzo(1,3)dioxol-5-yl-4-pyridin-2-yl-1H-imidazol-2-yl)benzamide] results in increased expression of PDE11A mRNA (PMID 27188386)
- [NOG protein co-treated with Panobinostat co-treated with dorsomorphin co-treated with 4-(5-benzo(1,3)dioxol-5-yl-4-pyridin-2-yl-1H-imidazol-2-yl)benzamide] results in increased expression of PDE3A mRNA (PMID 27188386)
- [NOG protein co-treated with Panobinostat co-treated with dorsomorphin co-treated with 4-(5-benzo(1,3)dioxol-5-yl-4-pyridin-2-yl-1H-imidazol-2-yl)benzamide] results in increased expression of PDE4DIP mRNA (PMID 27188386)
- [NOG protein co-treated with Panobinostat co-treated with dorsomorphin co-treated with 4-(5-benzo(1,3)dioxol-5-yl-4-pyridin-2-yl-1H-imidazol-2-yl)benzamide] results in increased expression of PDE4D mRNA (PMID 27188386)
- [NOG protein co-treated with Panobinostat co-treated with dorsomorphin co-treated with 4-(5-benzo(1,3)dioxol-5-yl-4-pyridin-2-yl-1H-imidazol-2-yl)benzamide] results in increased expression of PDGFA mRNA (PMID 27188386)
- [NOG protein co-treated with Panobinostat co-treated with dorsomorphin co-treated with 4-(5-benzo(1,3)dioxol-5-yl-4-pyridin-2-yl-1H-imidazol-2-yl)benzamide] results in increased expression of PDGFC mRNA (PMID 27188386)
- [NOG protein co-treated with Panobinostat co-treated with dorsomorphin co-treated with 4-(5-benzo(1,3)dioxol-5-yl-4-pyridin-2-yl-1H-imidazol-2-yl)benzamide] results in increased expression of PDGFRA mRNA (PMID 27188386)
- [NOG protein co-treated with Panobinostat co-treated with dorsomorphin co-treated with 4-(5-benzo(1,3)dioxol-5-yl-4-pyridin-2-yl-1H-imidazol-2-yl)benzamide] results in increased expression of PDIA5 mRNA (PMID 27188386)
- [NOG protein co-treated with Panobinostat co-treated with dorsomorphin co-treated with 4-(5-benzo(1,3)dioxol-5-yl-4-pyridin-2-yl-1H-imidazol-2-yl)benzamide] results in increased expression of PDLIM1 mRNA (PMID 27188386)
- [NOG protein co-treated with Panobinostat co-treated with dorsomorphin co-treated with 4-(5-benzo(1,3)dioxol-5-yl-4-pyridin-2-yl-1H-imidazol-2-yl)benzamide] results in increased expression of PDPN mRNA (PMID 27188386)
- [NOG protein co-treated with Panobinostat co-treated with dorsomorphin co-treated with 4-(5-benzo(1,3)dioxol-5-yl-4-pyridin-2-yl-1H-imidazol-2-yl)benzamide] results in increased expression of PDYN mRNA (PMID 27188386)
- [NOG protein co-treated with Panobinostat co-treated with dorsomorphin co-treated with 4-(5-benzo(1,3)dioxol-5-yl-4-pyridin-2-yl-1H-imidazol-2-yl)benzamide] results in increased expression of PFKP mRNA (PMID 27188386)
- [NOG protein co-treated with Panobinostat co-treated with dorsomorphin co-treated with 4-(5-benzo(1,3)dioxol-5-yl-4-pyridin-2-yl-1H-imidazol-2-yl)benzamide] results in increased expression of PGCKA1 mRNA (PMID 27188386)
- [NOG protein co-treated with Panobinostat co-treated with dorsomorphin co-treated with 4-(5-benzo(1,3)dioxol-5-yl-4-pyridin-2-yl-1H-imidazol-2-yl)benzamide] results in increased expression of PGM1 mRNA (PMID 27188386)
- [NOG protein co-treated with Panobinostat co-treated with dorsomorphin co-treated with 4-(5-benzo(1,3)dioxol-5-yl-4-pyridin-2-yl-1H-imidazol-2-yl)benzamide] results in increased expression of PHLDA1 mRNA (PMID 27188386)
- [NOG protein co-treated with Panobinostat co-treated with dorsomorphin co-treated with 4-(5-benzo(1,3)dioxol-5-yl-4-pyridin-2-yl-1H-imidazol-2-yl)benzamide] results in increased expression of PHLDA2 mRNA (PMID 27188386)
- [NOG protein co-treated with Panobinostat co-treated with dorsomorphin co-treated with 4-(5-benzo(1,3)dioxol-5-yl-4-pyridin-2-yl-1H-imidazol-2-yl)benzamide] results in increased expression of PID1 mRNA (PMID 27188386)
- [NOG protein co-treated with Panobinostat co-treated with dorsomorphin co-treated with 4-(5-benzo(1,3)dioxol-5-yl-4-pyridin-2-yl-1H-imidazol-2-yl)benzamide] results in increased expression of PIEZO2 mRNA (PMID 27188386)
- [NOG protein co-treated with Panobinostat co-treated with dorsomorphin co-treated with 4-(5-benzo(1,3)dioxol-5-yl-4-pyridin-2-yl-1H-imidazol-2-yl)benzamide] results in increased expression of PIM1 mRNA (PMID 27188386)
- [NOG protein co-treated with Panobinostat co-treated with dorsomorphin co-treated with 4-(5-benzo(1,3)dioxol-5-yl-4-pyridin-2-yl-1H-imidazol-2-yl)benzamide] results in increased expression of PIPOX mRNA (PMID 27188386)
- [NOG protein co-treated with Panobinostat co-treated with dorsomorphin co-treated with 4-(5-benzo(1,3)dioxol-5-yl-4-pyridin-2-yl-1H-imidazol-2-yl)benzamide] results in increased expression of PITX2 mRNA (PMID 27188386)
- [NOG protein co-treated with Panobinostat co-treated with dorsomorphin co-treated with 4-(5-benzo(1,3)dioxol-5-yl-4-pyridin-2-yl-1H-imidazol-2-yl)benzamide] results in increased expression of PKDCC mRNA (PMID 27188386)
- [NOG protein co-treated with Panobinostat co-treated with dorsomorphin co-treated with 4-(5-benzo(1,3)dioxol-5-yl-4-pyridin-2-yl-1H-imidazol-2-yl)benzamide] results in increased expression of PKM mRNA (PMID 27188386)
- [NOG protein co-treated with Panobinostat co-treated with dorsomorphin co-treated with 4-(5-benzo(1,3)dioxol-5-yl-4-pyridin-2-yl-1H-imidazol-2-yl)benzamide] results in increased expression of PKNOX2 mRNA (PMID 27188386)
- [NOG protein co-treated with Panobinostat co-treated with dorsomorphin co-treated with 4-(5-benzo(1,3)dioxol-5-yl-4-pyridin-2-yl-1H-imidazol-2-yl)benzamide] results in increased expression of PLA2G2A mRNA (PMID 27188386)
- [NOG protein co-treated with Panobinostat co-treated with dorsomorphin co-treated with 4-(5-benzo(1,3)dioxol-5-yl-4-pyridin-2-yl-1H-imidazol-2-yl)benzamide] results in increased expression of PLA2G4A mRNA (PMID 27188386)
- [NOG protein co-treated with Panobinostat co-treated with dorsomorphin co-treated with 4-(5-benzo(1,3)dioxol-5-yl-4-pyridin-2-yl-1H-imidazol-2-yl)benzamide] results in increased expression of PLA2G7 mRNA (PMID 27188386)
- [NOG protein co-treated with Panobinostat co-treated with dorsomorphin co-treated with 4-(5-benzo(1,3)dioxol-5-yl-4-pyridin-2-yl-1H-imidazol-2-yl)benzamide] results in increased expression of PLAAT5 mRNA (PMID 27188386)
- [NOG protein co-treated with Panobinostat co-treated with dorsomorphin co-treated with 4-(5-benzo(1,3)dioxol-5-yl-4-pyridin-2-yl-1H-imidazol-2-yl)benzamide] results in increased expression of PLAT mRNA (PMID 27188386)
- [NOG protein co-treated with Panobinostat co-treated with dorsomorphin co-treated with 4-(5-benzo(1,3)dioxol-5-yl-4-pyridin-2-yl-1H-imidazol-2-yl)benzamide] results in increased expression of PLAU mRNA (PMID 27188386)
- [NOG protein co-treated with Panobinostat co-treated with dorsomorphin co-treated with 4-(5-benzo(1,3)dioxol-5-yl-4-pyridin-2-yl-1H-imidazol-2-yl)benzamide] results in increased expression of PLBD1 mRNA (PMID 27188386)
- [NOG protein co-treated with Panobinostat co-treated with dorsomorphin co-treated with 4-(5-benzo(1,3)dioxol-5-yl-4-pyridin-2-yl-1H-imidazol-2-yl)benzamide] results in increased expression of PLCE1 mRNA (PMID 27188386)
- [NOG protein co-treated with Panobinostat co-treated with dorsomorphin co-treated with 4-(5-benzo(1,3)dioxol-5-yl-4-pyridin-2-yl-1H-imidazol-2-yl)benzamide] results in increased expression of PLEKHA2 mRNA (PMID 27188386)
- [NOG protein co-treated with Panobinostat co-treated with dorsomorphin co-treated with 4-(5-benzo(1,3)dioxol-5-yl-4-pyridin-2-yl-1H-imidazol-2-yl)benzamide] results in increased expression of PLOD2 mRNA (PMID 27188386)
- [NOG protein co-treated with Panobinostat co-treated with dorsomorphin co-treated with 4-(5-benzo(1,3)dioxol-5-yl-4-pyridin-2-yl-1H-imidazol-2-yl)benzamide] results in increased expression of PLP1 mRNA (PMID 27188386)
- [NOG protein co-treated with Panobinostat co-treated with dorsomorphin co-treated with 4-(5-benzo(1,3)dioxol-5-yl-4-pyridin-2-yl-1H-imidazol-2-yl)benzamide] results in increased expression of PLSCR1 mRNA (PMID 27188386)
- [NOG protein co-treated with Panobinostat co-treated with dorsomorphin co-treated with 4-(5-benzo(1,3)dioxol-5-yl-4-pyridin-2-yl-1H-imidazol-2-yl)benzamide] results in increased expression of PLXNA2 mRNA (PMID 27188386)
- [NOG protein co-treated with Panobinostat co-treated with dorsomorphin co-treated with 4-(5-benzo(1,3)dioxol-5-yl-4-pyridin-2-yl-1H-imidazol-2-yl)benzamide] results in increased expression of PMEPA1 mRNA (PMID 27188386)
- [NOG protein co-treated with Panobinostat co-treated with dorsomorphin co-treated with 4-(5-benzo(1,3)dioxol-5-yl-4-pyridin-2-yl-1H-imidazol-2-yl)benzamide] results in increased expression of PNP mRNA (PMID 27188386)
- [NOG protein co-treated with Panobinostat co-treated with dorsomorphin co-treated with 4-(5-benzo(1,3)dioxol-5-yl-4-pyridin-2-yl-1H-imidazol-2-yl)benzamide] results in increased expression of PODXL mRNA (PMID 27188386)
- [NOG protein co-treated with Panobinostat co-treated with dorsomorphin co-treated with 4-(5-benzo(1,3)dioxol-5-yl-4-pyridin-2-yl-1H-imidazol-2-yl)benzamide] results in increased expression of POLR3G mRNA (PMID 27188386)
- [NOG protein co-treated with Panobinostat co-treated with dorsomorphin co-treated with 4-(5-benzo(1,3)dioxol-5-yl-4-pyridin-2-yl-1H-imidazol-2-yl)benzamide] results in increased expression of POU5F1B mRNA (PMID 27188386)
- [NOG protein co-treated with Panobinostat co-treated with dorsomorphin co-treated with 4-(5-benzo(1,3)dioxol-5-yl-4-pyridin-2-yl-1H-imidazol-2-yl)benzamide] results in increased expression of POU5F1P3 mRNA (PMID 27188386)
- [NOG protein co-treated with Panobinostat co-treated with dorsomorphin co-treated with 4-(5-benzo(1,3)dioxol-5-yl-4-pyridin-2-yl-1H-imidazol-2-yl)benzamide] results in increased expression of POU5F1P4 mRNA (PMID 27188386)
- [NOG protein co-treated with Panobinostat co-treated with dorsomorphin co-treated with 4-(5-benzo(1,3)dioxol-5-yl-4-pyridin-2-yl-1H-imidazol-2-yl)benzamide] results in increased expression of PPARGC1B mRNA (PMID 27188386)
- [NOG protein co-treated with Panobinostat co-treated with dorsomorphin co-treated with 4-(5-benzo(1,3)dioxol-5-yl-4-pyridin-2-yl-1H-imidazol-2-yl)benzamide] results in increased expression of PPIB mRNA (PMID 27188386)
- [NOG protein co-treated with Panobinostat co-treated with dorsomorphin co-treated with 4-(5-benzo(1,3)dioxol-5-yl-4-pyridin-2-yl-1H-imidazol-2-yl)benzamide] results in increased expression of PPIC mRNA (PMID 27188386)
- [NOG protein co-treated with Panobinostat co-treated with dorsomorphin co-treated with 4-(5-benzo(1,3)dioxol-5-yl-4-pyridin-2-yl-1H-imidazol-2-yl)benzamide] results in increased expression of PPL mRNA (PMID 27188386)
- [NOG protein co-treated with Panobinostat co-treated with dorsomorphin co-treated with 4-(5-benzo(1,3)dioxol-5-yl-4-pyridin-2-yl-1H-imidazol-2-yl)benzamide] results in increased expression of PPM1J mRNA (PMID 27188386)
- [NOG protein co-treated with Panobinostat co-treated with dorsomorphin co-treated with 4-(5-benzo(1,3)dioxol-5-yl-4-pyridin-2-yl-1H-imidazol-2-yl)benzamide] results in increased expression of PPM1K mRNA (PMID 27188386)
- [NOG protein co-treated with Panobinostat co-treated with dorsomorphin co-treated with 4-(5-benzo(1,3)dioxol-5-yl-4-pyridin-2-yl-1H-imidazol-2-yl)benzamide] results in increased expression of PPP1R13L mRNA (PMID 27188386)
- [NOG protein co-treated with Panobinostat co-treated with dorsomorphin co-treated with 4-(5-benzo(1,3)dioxol-5-yl-4-pyridin-2-yl-1H-imidazol-2-yl)benzamide] results in increased expression of PPP1R1A mRNA (PMID 27188386)
- [NOG protein co-treated with Panobinostat co-treated with dorsomorphin co-treated with 4-(5-benzo(1,3)dioxol-5-yl-4-pyridin-2-yl-1H-imidazol-2-yl)benzamide] results in increased expression of PPP1R3B mRNA (PMID 27188386)
- [NOG protein co-treated with Panobinostat co-treated with dorsomorphin co-treated with 4-(5-benzo(1,3)dioxol-5-yl-4-pyridin-2-yl-1H-imidazol-2-yl)benzamide] results in increased expression of PPP1R3D mRNA (PMID 27188386)
- [NOG protein co-treated with Panobinostat co-treated with dorsomorphin co-treated with 4-(5-benzo(1,3)dioxol-5-yl-4-pyridin-2-yl-1H-imidazol-2-yl)benzamide] results in increased expression of PRAG1 mRNA (PMID 27188386)
- [NOG protein co-treated with Panobinostat co-treated with dorsomorphin co-treated with 4-(5-benzo(1,3)dioxol-5-yl-4-pyridin-2-yl-1H-imidazol-2-yl)benzamide] results in increased expression of PRDM14 mRNA (PMID 27188386)
- [NOG protein co-treated with Panobinostat co-treated with dorsomorphin co-treated with 4-(5-benzo(1,3)dioxol-5-yl-4-pyridin-2-yl-1H-imidazol-2-yl)benzamide] results in increased expression of PRDM1 mRNA (PMID 27188386)
- [NOG protein co-treated with Panobinostat co-treated with dorsomorphin co-treated with 4-(5-benzo(1,3)dioxol-5-yl-4-pyridin-2-yl-1H-imidazol-2-yl)benzamide] results in increased expression of PRELP mRNA (PMID 27188386)
- [NOG protein co-treated with Panobinostat co-treated with dorsomorphin co-treated with 4-(5-benzo(1,3)dioxol-5-yl-4-pyridin-2-yl-1H-imidazol-2-yl)benzamide] results in increased expression of PREX1 mRNA (PMID 27188386)
- [NOG protein co-treated with Panobinostat co-treated with dorsomorphin co-treated with 4-(5-benzo(1,3)dioxol-5-yl-4-pyridin-2-yl-1H-imidazol-2-yl)benzamide] results in increased expression of PRKACA mRNA (PMID 27188386)
- [NOG protein co-treated with Panobinostat co-treated with dorsomorphin co-treated with 4-(5-benzo(1,3)dioxol-5-yl-4-pyridin-2-yl-1H-imidazol-2-yl)benzamide] results in increased expression of PRKCA mRNA (PMID 27188386)
- [NOG protein co-treated with Panobinostat co-treated with dorsomorphin co-treated with 4-(5-benzo(1,3)dioxol-5-yl-4-pyridin-2-yl-1H-imidazol-2-yl)benzamide] results in increased expression of PRKCB mRNA (PMID 27188386)
- [NOG protein co-treated with Panobinostat co-treated with dorsomorphin co-treated with 4-(5-benzo(1,3)dioxol-5-yl-4-pyridin-2-yl-1H-imidazol-2-yl)benzamide] results in increased expression of PRKCH mRNA (PMID 27188386)
- [NOG protein co-treated with Panobinostat co-treated with dorsomorphin co-treated with 4-(5-benzo(1,3)dioxol-5-yl-4-pyridin-2-yl-1H-imidazol-2-yl)benzamide] results in increased expression of PRNP mRNA (PMID 27188386)
- [NOG protein co-treated with Panobinostat co-treated with dorsomorphin co-treated with 4-(5-benzo(1,3)dioxol-5-yl-4-pyridin-2-yl-1H-imidazol-2-yl)benzamide] results in increased expression of PRODH mRNA (PMID 27188386)
- [NOG protein co-treated with Panobinostat co-treated with dorsomorphin co-treated with 4-(5-benzo(1,3)dioxol-5-yl-4-pyridin-2-yl-1H-imidazol-2-yl)benzamide] results in increased expression of PRR15 mRNA (PMID 27188386)
- [NOG protein co-treated with Panobinostat co-treated with dorsomorphin co-treated with 4-(5-benzo(1,3)dioxol-5-yl-4-pyridin-2-yl-1H-imidazol-2-yl)benzamide] results in increased expression of PRR16 mRNA (PMID 27188386)
- [NOG protein co-treated with Panobinostat co-treated with dorsomorphin co-treated with 4-(5-benzo(1,3)dioxol-5-yl-4-pyridin-2-yl-1H-imidazol-2-yl)benzamide] results in increased expression of PRRG1 mRNA (PMID 27188386)
- [NOG protein co-treated with Panobinostat co-treated with dorsomorphin co-treated with 4-(5-benzo(1,3)dioxol-5-yl-4-pyridin-2-yl-1H-imidazol-2-yl)benzamide] results in increased expression of PRRX1 mRNA (PMID 27188386)
- [NOG protein co-treated with Panobinostat co-treated with dorsomorphin co-treated with 4-(5-benzo(1,3)dioxol-5-yl-4-pyridin-2-yl-1H-imidazol-2-yl)benzamide] results in increased expression of PRSS12 mRNA (PMID 27188386)
- [NOG protein co-treated with Panobinostat co-treated with dorsomorphin co-treated with 4-(5-benzo(1,3)dioxol-5-yl-4-pyridin-2-yl-1H-imidazol-2-yl)benzamide] results in increased expression of PRSS8 mRNA (PMID 27188386)
- [NOG protein co-treated with Panobinostat co-treated with dorsomorphin co-treated with 4-(5-benzo(1,3)dioxol-5-yl-4-pyridin-2-yl-1H-imidazol-2-yl)benzamide] results in increased expression of PTCHD1 mRNA (PMID 27188386)
- [NOG protein co-treated with Panobinostat co-treated with dorsomorphin co-treated with 4-(5-benzo(1,3)dioxol-5-yl-4-pyridin-2-yl-1H-imidazol-2-yl)benzamide] results in increased expression of PWWP2B mRNA (PMID 27188386)
- [NOG protein co-treated with Panobinostat co-treated with dorsomorphin co-treated with 4-(5-benzo(1,3)dioxol-5-yl-4-pyridin-2-yl-1H-imidazol-2-yl)benzamide] results in increased expression of PXDC1 mRNA (PMID 27188386)
- [NOG protein co-treated with Panobinostat co-treated with dorsomorphin co-treated with 4-(5-benzo(1,3)dioxol-5-yl-4-pyridin-2-yl-1H-imidazol-2-yl)benzamide] results in increased expression of PYCARD mRNA (PMID 27188386)
- [NOG protein co-treated with Panobinostat co-treated with dorsomorphin co-treated with 4-(5-benzo(1,3)dioxol-5-yl-4-pyridin-2-yl-1H-imidazol-2-yl)benzamide] results in increased expression of RAB11FIP4 mRNA (PMID 27188386)
- [NOG protein co-treated with Panobinostat co-treated with dorsomorphin co-treated with 4-(5-benzo(1,3)dioxol-5-yl-4-pyridin-2-yl-1H-imidazol-2-yl)benzamide] results in increased expression of RAB17 mRNA (PMID 27188386)
- [NOG protein co-treated with Panobinostat co-treated with dorsomorphin co-treated with 4-(5-benzo(1,3)dioxol-5-yl-4-pyridin-2-yl-1H-imidazol-2-yl)benzamide] results in increased expression of RAB20 mRNA (PMID 27188386)
- [NOG protein co-treated with Panobinostat co-treated with dorsomorphin co-treated with 4-(5-benzo(1,3)dioxol-5-yl-4-pyridin-2-yl-1H-imidazol-2-yl)benzamide] results in increased expression of RAB31 mRNA (PMID 27188386)
- [NOG protein co-treated with Panobinostat co-treated with dorsomorphin co-treated with 4-(5-benzo(1,3)dioxol-5-yl-4-pyridin-2-yl-1H-imidazol-2-yl)benzamide] results in increased expression of RAB3C mRNA (PMID 27188386)
- [NOG protein co-treated with Panobinostat co-treated with dorsomorphin co-treated with 4-(5-benzo(1,3)dioxol-5-yl-4-pyridin-2-yl-1H-imidazol-2-yl)benzamide] results in increased expression of RAB7B mRNA (PMID 27188386)
- [NOG protein co-treated with Panobinostat co-treated with dorsomorphin co-treated with 4-(5-benzo(1,3)dioxol-5-yl-4-pyridin-2-yl-1H-imidazol-2-yl)benzamide] results in increased expression of RABGAP1L mRNA (PMID 27188386)
- [NOG protein co-treated with Panobinostat co-treated with dorsomorphin co-treated with 4-(5-benzo(1,3)dioxol-5-yl-4-pyridin-2-yl-1H-imidazol-2-yl)benzamide] results in increased expression of RAC2 mRNA (PMID 27188386)
- [NOG protein co-treated with Panobinostat co-treated with dorsomorphin co-treated with 4-(5-benzo(1,3)dioxol-5-yl-4-pyridin-2-yl-1H-imidazol-2-yl)benzamide] results in increased expression of RARB mRNA (PMID 27188386)
- [NOG protein co-treated with Panobinostat co-treated with dorsomorphin co-treated with 4-(5-benzo(1,3)dioxol-5-yl-4-pyridin-2-yl-1H-imidazol-2-yl)benzamide] results in increased expression of RARRES2 mRNA (PMID 27188386)
